 (BioModels MODEL2408040003): *Alanine and Aspartate Metabolism
Organism: an unnamed organism
7 reactions and 8 genes.

reaction | equation | compartment | EC | gene rule | PMID
Alanyl-tRNA synthetase | ATP + L_Alanine + tRNA Ala → L Alanyl tRNA Ala + AMP + Diphosphate | cytosol | 6.1.1.7 | LdBPK_221390 | -
L-asparaginase (glycosome) | L_Asparagine + H2O → L_Aspartate + Ammonium | glycosome | 3.5.1.1 | LdBPK_364650 | -
alanine racemase | L_Alanine ⇌ D_Alanine | cytosol | 5.1.1.1 | LdBPK_231880 | -
L-asparaginase | H2O + L_Asparagine → L_Aspartate + Ammonium | cytosol | 3.5.1.1 | LdBPK_150440 | -
asparagine synthetase | ATP + L_Aspartate + Ammonia → AMP + Diphosphate + L_Asparagine | cytosol | 6.3.1.1 | LdBPK_260790 | -
Asparaginyl-tRNA synthetase | ATP + L_Asparagine + tRNA_Asn → AMP + Diphosphate + L Asparaginyl tRNA Asn | cytosol | 6.1.1.22 | LdBPK_342110 | -
Aspartyl-tRNA synthetase | ATP + L_Aspartate + tRNA Asp → AMP + Diphosphate + L Aspartyl tRNA Asp | cytosol | 6.1.1.12 | LdBPK_211120 or LdBPK_300470 | -